n-TRtct5 (MGI:MGI:4413733)
GO-CAM causal activity model. Organism: Mus musculus.

Annotated activities:
- n-TRtct5 has AGA codon-amino acid adaptor activity [PMID 25061210]
- n-TRtct5 acts causally upstream of or within negative regulation of synaptic transmission (occurs in brain) [PMID 32853550]
- n-TRtct5 acts causally upstream of or within translational elongation [PMID 25061210]
Other statements:
- n-TRtct5 has no recorded location [GO_REF:0000015]